Pathway figure: Metabolomics and Transcriptomics Analysis of Pollen Germination Response to Low-Temperature in Pitaya (Hylocereus polyrhizus)
Paper: Metabolomics and Transcriptomics Analysis of Pollen Germination Response to Low-Temperature in Pitaya (Hylocereus polyrhizus). Hong-fen Dai, et al. Front Plant Sci. 2022;13:866588. PMC9134753, F7

Caption: Key metabolic and transcriptional regulatory networks involved in pollen cryopreservation in pitaya. Three key KEGG pathways are shown in the brown text box, including isoquinoline alkaloid biosynthesis, tyrosine metabolism, alanine, aspartate, and glutamate metabolism. Downstream pathways of which are shown in the yellow text box. Metabolites and genes annotated in these three key pathways, black arrows mean direct pathway between the metabolites, the gray ones are brief pathways between the metabolites because some metabolites along the pathway were not detected. The changing patterns of the metabolites and genes were set in different colors, namely, red means upregulation or increase, and green means downregulation or decrease. TCA, Tricarboxylic acid cycle.
